Candidate Homo sapiens genes, from OCR of the figure and alias matching: TPO, EPO, IFNG

Caption: (A) The JAK-Stat signalling pathway. (B) Cytokine signally through JAK/Stat combination.Upon binding to a cytokine, the cytokine receptor associated JAKs become activated. These JAKs mediate phosphorylation of specific receptor tyrosine residues and recruited STATs. Activated STATs are released from the receptor, dimerize, translocate to the nucleus and bind to members of the GAS (Gamma Activated Site) family of enhancers. Adapted from Kisseleva el al, Gene. 2002; 285 (1-2):1–24.JAK: Janus kinase; TYK: Tyrosine kinase; STAT: Signal Transducer and Activator of Transcription; IFN: Interferon; IL: Interleukin; EPO: Erythropoietin; GM-CSF: Granulocyte/macrophage colony stimulating factor; TP0: Thrombopoietin. Adapted from Hodge et al. Clin Exp Rheumatol. 2016; 34 (2):318-328.
Paper: The new entries in the therapeutic armamentarium: The small molecule JAK inhibitors. Katie Bechman, et al. Pharmacol Res. 2019 Sep;147:104392. PMC6876279, Fig. 1
Pathway figure: The JAK-Stat signalling pathway
